Organisms with evidence: Glycine max
Source: PlantCyc 17.0

Steps:
1. S-adenosyl-L-methionine + 26,27-dehydrozymosterol => 24-alkyl sterol 1 + S-adenosyl-L-homocysteine (EC 2.1.1.43)
   enzyme: sterol 24-C methyltransferase [Glycine max], encoded by G-11790; evidence: PMID 19818974, 20865301. Note: A cDNA clone was isolated from soybean tissues. The cDNA was recombinantly expressed and the protein was functionally characterized in E.coli and the gene was named SMT2-1. This protein has homology with SMT1 and participates in the transalkylation pathway. The homotetrameric SMT2-2 catalyzes the conversion of 24-methylenelophenol to 24-ethylidenelophenol. It also reacts with the mechanism-based inhibitor 26,27-dehydrozymosterol which either binds the SMT enzyme covalently (see 24-alkyl sterol 1 and 24-alkyl sterol 3) or is converted into 24-alkyl sterol 2 which can enter the sterol pathway. It has been shown that SMT2-2 is ubiquitous expressed in all tissues investigated and that it can be induced by environmental cues such as cold, dehydration and indole-3-acetate.
   enzyme: sterol 24-C methyltransferase [Glycine max], encoded by SMT2-1; evidence: PMID 19818974. Note: A cDNA clone was isolated from soybean tissues. The cDNA was recombinantly expressed and the protein was functionally characterized in E.coli and the gene was named SMT2-1. This protein has homology with SMT1 and participates in the transalkylation pathway. SMT2-1 catalyzes the conversion of 24(28)-methylene lophenol to 24(28)Z-ethylidene lophenol.
2. S-adenosyl-L-methionine + 26,27-dehydrozymosterol + methanol + H+ => 24-alkyl sterol 2 + S-adenosyl-L-homocysteine + a methyl group
   enzyme: sterol 24C methyltransferase [Glycine max], encoded by G-11790; evidence: PMID 19818974, 20865301. Note: A cDNA clone was isolated from soybean tissues. The cDNA was recombinantly expressed and the protein was functionally characterized in E.coli and the gene was named SMT2-1. This protein has homology with SMT1 and participates in the transalkylation pathway. The homotetrameric SMT2-2 catalyzes the conversion of 24-methylenelophenol to 24-ethylidenelophenol. It also reacts with the mechanism-based inhibitor 26,27-dehydrozymosterol which either binds the SMT enzyme covalently (see 24-alkyl sterol 1 and 24-alkyl sterol 3) or is converted into 24-alkyl sterol 2 which can enter the sterol pathway. It has been shown that SMT2-2 is ubiquitous expressed in all tissues investigated and that it can be induced by environmental cues such as cold, dehydration and indole-3-acetate.
   enzyme: sterol 24C methyltransferase [Glycine max], encoded by SMT2-1; evidence: PMID 19818974. Note: A cDNA clone was isolated from soybean tissues. The cDNA was recombinantly expressed and the protein was functionally characterized in E.coli and the gene was named SMT2-1. This protein has homology with SMT1 and participates in the transalkylation pathway. SMT2-1 catalyzes the conversion of 24(28)-methylene lophenol to 24(28)Z-ethylidene lophenol.
3. S-adenosyl-L-methionine + 26,27-dehydrozymosterol + methanol + H+ => 26-hydroxy-27-methyl-zymosterol + S-adenosyl-L-homocysteine + a methyl group
   enzyme: sterol 24C methyltransferase [Glycine max], encoded by G-11790; evidence: PMID 19818974, 20865301. Note: A cDNA clone was isolated from soybean tissues. The cDNA was recombinantly expressed and the protein was functionally characterized in E.coli and the gene was named SMT2-1. This protein has homology with SMT1 and participates in the transalkylation pathway. The homotetrameric SMT2-2 catalyzes the conversion of 24-methylenelophenol to 24-ethylidenelophenol. It also reacts with the mechanism-based inhibitor 26,27-dehydrozymosterol which either binds the SMT enzyme covalently (see 24-alkyl sterol 1 and 24-alkyl sterol 3) or is converted into 24-alkyl sterol 2 which can enter the sterol pathway. It has been shown that SMT2-2 is ubiquitous expressed in all tissues investigated and that it can be induced by environmental cues such as cold, dehydration and indole-3-acetate.
   enzyme: sterol 24C methyltransferase [Glycine max], encoded by SMT2-1; evidence: PMID 19818974. Note: A cDNA clone was isolated from soybean tissues. The cDNA was recombinantly expressed and the protein was functionally characterized in E.coli and the gene was named SMT2-1. This protein has homology with SMT1 and participates in the transalkylation pathway. SMT2-1 catalyzes the conversion of 24(28)-methylene lophenol to 24(28)Z-ethylidene lophenol.

Genes (2): G-11790, SMT2-1

This is the pathway 26,27-dehydrozymosterol metabolism

Identifier: PWY-6424
Pathway class: Sterol Biosynthesis
Expected taxonomic range: Stramenopiles; Viridiplantae; Fungi
References: PMID 19818974, 9208946, 12946407

Summary:
Phytosterols are ancient molecules in plants; they are part of the cell membrane architectural components. The specific structural feature of phytosterols are the 24-alkyl group in the sterol side chain [PMID 11111078]. This has evolved into more complex forms from single cellular organisms to vascular plants. Fungi, algae and protozoa, synthesize 24β- methyl sterols or ergosterols, plants synthesize 24 α- ethyl sterols like sitosterols. Alkyl steroids have immense variation in the structures in nature and only small fractions of them have been identified [PMID 19818974]. The sterol methylations are catalyzed by (S)-adenosyl-L-methionine: Delta(24)-sterol methyl transferase (SMT). Animal systems do not have these enzymes. Several fungi and plant SMT's have been cloned and extensively characterized [PMID 9208946]. The transformation of olefins into structurally variable C-methylated products by SMT's are complex and under investigations for over 50 years. Although SMT's from lower organisms and plants appear to be distinct their mechanistic behavior and mode of sterol transformation appears to be similar [PMID 12946407]. In this pathway, the SMT isoforms SMT2-1 and SMT2-2 show differential expression in distinct developmental stages, such as flowering and seed development, where SMT2-2 levels during seed development are higher than SMT2-1 and SMT1. This indicates the genes of the SMT's have undergone divergent evolution. The authors of this study hypothesize that the primitive SMT gene to have been bifunctional and catalytically promiscuous [PMID 19818974].
